Proposed biosynthetic pathway of nybomycin
Heterologous Expression of the Nybomycin Gene Cluster from the Marine Strain Streptomyces albus subsp. chlorinus NRRL B-24108. Marta Rodríguez Estévez, et al. Mar Drugs. 2018 Nov;16(11):435. PMC6265801, Figure 4
